Caption: The pathway in the “off” formation follows through these steps: (1) inactivated PTCH causes the degradation of SMO intracellularly and prevents its translocation to the cell membrane (2) the SUFU-GLI complex is phosphorylated by PKA leading to its (3) processing by the proteasome into (4) GLI-R which translocates to the nucleus and turns off genes. When the pathway is in the “on” formation (5) a hedgehog ligand binds to PTCH which leads to its internalization and degradation as well as stimulating (6) SMO translocation to the cellular membrane on the cilia where it is (7) phosphorylated by PKA and initiates a cascade passing through intraflagellar transport proteins (IFT) leading to (8) the dissociation of SUFU and GLI and the translocation of (9) GLI-A to the nucleus where is turns on target genes. Created with BioRender.com.
Paper: The Pleiotropic Intricacies of Hedgehog Signaling: From Craniofacial Patterning to Carcinogenesis. Mikhail Pakvasa, et al. FACE (Thousand Oaks). ;2(3):260-274. PMC9268505, F1
Pathway figure: Canonical hedgehog signaling
